Compound: Azadirachtinin
KEGG compound C11047
Also called: 3-Acetyl-1-tigloylazadirachtinin

Properties:
  Formula: C35H44O16
  Exact mass: 720.2629
  Mol weight: 720.71

Classification:
  Lipids > PR  Prenol lipids > PR01 Isoprenoids > PR0106 C30 isoprenoids (triterpenes) > PR010610 Apotirucallane triterpenoids
  Phytochemical compounds > Terpenoids > Triterpenoids (C30) > Limonoids

Cross-references:
  CAS: 11141-17-6
  PubChem: 13229
  LIPIDMAPS: LMPR0106100002
  KNApSAcK: C00003698
  NIKKAJI: J848.805C
